Reaction: lipid A-core oligosaccharide (Brucella) (MNXM1132957) + Brucella abortus O antigen (A form) (MNXM1134174) = lipopolysaccharide (Brucella abortus) (MNXM1134175) + di-trans,octa-cis-undecaprenyl diphosphate (MNXM1364683)
Not balanced or not checked.
Compounds:
- lipid A-core oligosaccharide (Brucella) (MNXM1132957; metacycM:CPD2B4Q-2), C168H308N8O64P2, charge -2, SMILES CCCCCCCCCCCCCCCC(=O)O[C@H](CCCCCCCCCCCCC)CC(=O)N[C@@H]1[C@@H](NC(=O)C[C@@H](CCCCCCCCC)OC(=O)CCCCCCCCCCCCCCC)[C@H](OC[C@H]2O[C@H](OP(=O)([O-])[O-])[C@H](NC(=O)C[C@@H](CCCCCCCCC)OC(=O)CCCCCCCCCCCCCCC)[C@@H](NC(=O)C[C@H](O)CCCCCCCCCCCCC)[C@@H]2O)O[C@H](CO[C@]2(C(=O)[O-])C[C@@H](O[C@]3(C(=O)[O-])C[C@@H](O[C@@H]4O[C@H](CO)[C@@H](O)[C@H](O)[C@H]4O)[C@@H](O)[C@@H]([C@H](O)CO)O3)[C@@H](O[C@@H]3O[C@H](CO)[C@@H](O)[C@H](O[C@@H]4O[C@H](CO[C@@H]5O[C@H](CO)[C@@H](O)[C@H](O)[C@H]5[NH3+])[C@@H](O[C@@H]5O[C@H](CO[C@@H]6O[C@H](CO)[C@@H](O)[C@H](O)[C@H]6[NH3+])[C@@H](O)[C@H](O)[C@H]5[NH3+])[C@H](O)[C@H]4[NH3+])[C@@H]3O)[C@@H]([C@H](O)CO)O2)[C@H]1OP(=O)([O-])[O-]
- Brucella abortus O antigen (A form) (MNXM1134174; metacycM:CPD2B4Q-3), C124H199N8O49P2*, charge -2, SMILES [*]O[C@@H]1[C@@H](O[C@@H]2[C@@H](O[C@@H]3[C@@H](O[C@@H]4[C@@H](O[C@@H]5[C@@H](O[C@@H]6[C@@H](O[C@@H]7[C@@H](O[C@@H]8[C@H](O)[C@@H](O[C@@H]9[C@H](O)[C@@H](O[C@H]%10[C@H](O)[C@@H](C)O[C@@H](OP(=O)([O-])OP(=O)([O-])OC/C=C(/C)CC/C=C(/C)CC/C=C(/C)CC/C=C(/C)CC/C=C(/C)CC/C=C(/C)CC/C=C(/C)CC/C=C(/C)CC/C=C(\C)CC/C=C(\C)CCC=C(C)C)[C@@H]%10NC(C)=O)O[C@H](CO)[C@H]9O)O[C@H](CO)[C@H]8O)O[C@H](C)[C@@H](NC=O)[C@@H]7O)O[C@H](C)[C@@H](NC=O)[C@@H]6O)O[C@H](C)[C@@H](NC=O)[C@@H]5O)O[C@H](C)[C@@H](NC=O)[C@@H]4O)O[C@H](C)[C@@H](NC=O)[C@@H]3O)O[C@H](C)[C@@H](NC=O)[C@@H]2O)O[C@H](C)[C@@H](NC=O)[C@@H]1O
- lipopolysaccharide (Brucella abortus) (MNXM1134175; metacycM:CPD2B4Q-6), C237H417N16O106P2*, charge -2, SMILES [*]O[C@@H]1[C@@H](O[C@@H]2[C@@H](O[C@@H]3[C@@H](O[C@@H]4[C@@H](O[C@@H]5[C@@H](O[C@@H]6[C@@H](O[C@@H]7[C@@H](O[C@@H]8[C@H](O)[C@@H](O[C@@H]9[C@H](O)[C@@H](O[C@H]%10[C@H](O)[C@@H](C)O[C@@H](O[C@H]%11[C@H](O)[C@@H](O)[C@H](O[C@@H]%12C[C@](O[C@@H]%13C[C@](OC[C@H]%14O[C@@H](OC[C@H]%15O[C@H](OP(=O)([O-])[O-])[C@H](NC(=O)C[C@@H](CCCCCCCCC)OC(=O)CCCCCCCCCCCCCCC)[C@@H](NC(=O)C[C@H](O)CCCCCCCCCCCCC)[C@@H]%15O)[C@H](NC(=O)C[C@@H](CCCCCCCCC)OC(=O)CCCCCCCCCCCCCCC)[C@@H](NC(=O)C[C@@H](CCCCCCCCCCCCC)OC(=O)CCCCCCCCCCCCCCC)[C@@H]%14OP(=O)([O-])[O-])(C(=O)[O-])O[C@H]([C@H](O)CO)[C@@H]%13O[C@@H]%13O[C@H](CO)[C@@H](O)[C@H](O[C@@H]%14O[C@H](CO[C@@H]%15O[C@H](CO)[C@@H](O)[C@H](O)[C@H]%15[NH3+])[C@@H](O[C@@H]%15O[C@H](CO[C@@H]%16O[C@H](CO)[C@@H](O)[C@H](O)[C@H]%16[NH3+])[C@@H](O)[C@H](O)[C@H]%15[NH3+])[C@H](O)[C@H]%14[NH3+])[C@@H]%13O)(C(=O)[O-])O[C@H]([C@H](O)CO)[C@@H]%12O)O[C@@H]%11CO)[C@@H]%10NC(C)=O)O[C@H](CO)[C@H]9O)O[C@H](CO)[C@H]8O)O[C@H](C)[C@@H](NC=O)[C@@H]7O)O[C@H](C)[C@@H](NC=O)[C@@H]6O)O[C@H](C)[C@@H](NC=O)[C@@H]5O)O[C@H](C)[C@@H](NC=O)[C@@H]4O)O[C@H](C)[C@@H](NC=O)[C@@H]3O)O[C@H](C)[C@@H](NC=O)[C@@H]2O)O[C@H](C)[C@@H](NC=O)[C@@H]1O
- di-trans,octa-cis-undecaprenyl diphosphate (MNXM1364683; chebi:58405), C55H89O7P2, charge -3, SMILES CC(C)=CCC/C(C)=C/CC/C(C)=C/CC/C(C)=C\CC/C(C)=C\CC/C(C)=C\CC/C(C)=C\CC/C(C)=C\CC/C(C)=C\CC/C(C)=C\CC/C(C)=C\COP(=O)([O-])OP(=O)([O-])[O-]

The same reaction in each source database:
- MetaCyc: Brucella abortus O antigen (A form) + lipid A-core oligosaccharide (Brucella) => lipopolysaccharide (Brucella abortus) + di-trans,octa-cis-undecaprenyl diphosphate + H+

Names: O-antigen ligase
EC numbers: 2.4.99.26 (O-antigen ligase)
Source identifiers: MetaCyc RXN-22509
MetaNetX MNXR199356
